MNXR120713: reaction in the MetaNetX namespace

Reaction: an aryl-carrier protein + 3-hydroxyquinaldate adenylate = a 3-hydroxyquinaldyl-[aryl-carrier protein] + H(+) + AMP
Mass and charge balanced.
Compounds:
- an aryl-carrier protein (MNXM1089678; metacycM:Aryl-Carrier-Proteins), C14H25N3O8PS*2, charge -1, SMILES [*]N[C@@H](COP(=O)([O-])OCC(C)(C)[C@@H](O)C(=O)NCCC(=O)NCCS)C([*])=O
- 3-hydroxyquinaldate adenylate (MNXM164241; metacycM:CPD-18559), C20H18N6O9P, charge -1, SMILES NC1=NC=NC2=C1N=CN2[C@@H]1O[C@H](COP(=O)([O-])OC(=O)C2=NC3=CC=CC=C3C=C2O)[C@@H](O)[C@H]1O
- a 3-hydroxyquinaldyl-[aryl-carrier protein] (MNXM164242; metacycM:3-hydroxyquinaldyl-ACP), C24H30N4O10PS*2, charge -1, SMILES [*]N[C@@H](COP(=O)([O-])OCC(C)(C)[C@@H](O)C(=O)NCCC(=O)NCCSC(=O)C1=NC2=CC=CC=C2C=C1O)C([*])=O
- H(+) (MNXM1; mnx:PROTON), H, charge 1, SMILES [H+]
- AMP (MNXM728294; chebi:456215), C10H12N5O7P, charge -2, SMILES NC1=NC=NC2=C1N=CN2[C@@H]1O[C@H](COP(=O)([O-])[O-])[C@@H](O)[C@H]1O
EC numbers: 2.3.1

The same reaction in each source database:
- MetaCyc RXN-17171: 3-hydroxyquinaldate adenylate + an aryl-carrier protein => a 3-hydroxyquinaldyl-[aryl-carrier protein] + AMP + H+
